Regulon: glmS regulon
Species: Herpetosiphon aurantiacus ATCC 23779
Database: RegPrecise 3
Biological process: Amino sugar metabolism
Effector: Glucosamine-6-phosphate
Regulator family: RF00234
Regulog: glmS - Chloroflexia
Regulator type: RNA regulatory element
Size: 1 genes in 1 operons
Method: comparative genomics reconstruction; positions are relative to the first gene's start codon

Regulated operons:
- glmS. Element: ACTCCAAGTTGGTGC... at -292 (score 28). Genes: glmS (Haur_3948): Glucosamine--fructose-6-phosphate aminotransferase [isomerizing] (EC 2.6.1.16).
